Category: photoreceptor inner segment
Organism: Homo sapiens
Source: Ramilowski location, location

Members (3):
1. MAK, PDC, PPEF2